MNXR172277: reaction in the MetaNetX namespace

Reaction: deacetylated N-,6-O-sulfated Heparosan (MNXM1099732) + adenosine 3',5'-bisphosphate (MNXM1103458) = deacetylated N-sulfated Heparosan (MNXM1099733) + 3'-phosphoadenylyl sulfate (MNXM1104555)
Not balanced or not checked.
Compounds:
- deacetylated N-,6-O-sulfated Heparosan (MNXM1099732; sabiorkM:30219)
- adenosine 3',5'-bisphosphate (MNXM1103458; chebi:58343), C10H11N5O10P2, charge -4, SMILES NC1=NC=NC2=C1N=CN2[C@@H]1O[C@H](COP(=O)([O-])[O-])[C@@H](OP(=O)([O-])[O-])[C@H]1O
- deacetylated N-sulfated Heparosan (MNXM1099733; sabiorkM:30220)
- 3'-phosphoadenylyl sulfate (MNXM1104555; chebi:58339), C10H11N5O13P2S, charge -4, SMILES NC1=NC=NC2=C1N=CN2[C@@H]1O[C@H](COP(=O)([O-])OS(=O)(=O)[O-])[C@@H](OP(=O)([O-])[O-])[C@H]1O
EC numbers: 2.8.2

The same reaction in each source database:
- SABIO-RK 14405: 3'-Phosphoadenylyl sulfate + deacetylated N-sulfated Heparosan = Adenosine 3',5'-bisphosphate + deacetylated N-,6-O-sulfated Heparosan
